Caption: The proposed mechanism of homocysteine-induced inhibition of hepatic glycogen synthesis. Homocysteine induces an increase in the intracellular levels of cAMP and the phosphorylation (P) of CREB in hepatocytes. Activation of this pathway promotes the expression of PGC-1α, which, in turn, up-regulates the expression of TBR3. The TRB3 inhibits the phosphorylation of Akt and GSK3β. The GSK3β induces the phosphorylation of glycogen synthase (GS), leading to reduced glycogen synthesis.
Paper: Inhibition of Hepatic Glycogen Synthesis by Hyperhomocysteinemia Mediated by TRB3. Wen-Jing Liu, et al. Am J Pathol. 2011 Apr;178(4):1489-1499. PMC3078444, Figure 8
Pathway figure: Proposed mechanism of homocysteine-induced inhibition of hepatic glycogen synthesis
